Ortholog: adenosine deaminase
KEGG ortholog K01488
Symbol: add, ADA
EC: 3.5.4.4

Reactions catalysed:
* Adenosine + H2O <=> Inosine + Ammonia (R01560)
* Deoxyadenosine + H2O <=> Deoxyinosine + Ammonia (R02556)

Pathways:
* Purine metabolism (map00230)
* Metabolic pathways (map01100)
* Nucleotide metabolism (map01232)
* Primary immunodeficiency (map05340)

Modules:
* Adenine ribonucleotide degradation, AMP => Urate (M00958)

Diseases:
* T-B-Severe combined immunodeficiency (H00092)
* Adenosine deaminase deficiency (H02309)

Functional classification:
* Enzymes > 3. Hydrolases > 3.5  Acting on carbon-nitrogen bonds, other than peptide bonds > 3.5.4  In cyclic amidines > 3.5.4.4  adenosine deaminase

Genes in model organisms:
* Homo sapiens (human): ADA
* Mus musculus (house mouse): Ada
* Caenorhabditis elegans (nematode): adah-1
* Escherichia coli K-12 MG1655: add
* Rattus norvegicus (rat): Ada
* Danio rerio (zebrafish): ada
* Schizosaccharomyces pombe (fission yeast): SPOM_SPBC1683.02
* Mycobacterium tuberculosis H37Rv: add

Cross-references:
* COG: COG1816
* GO: 0004000

References:
* Gines S et al. Regulation of epithelial and lymphocyte cell adhesion by adenosine deaminase-CD26 interaction. Biochem J 361:203-9 (2002) doi:10.1042/bj3610203
